# Cytoskeleton protein RodZ (rodZ, b2516, UniProt P27434)

Organism: Escherichia coli K-12 MG1655
General function: regulation of cell shape
Specific function: Cytoskeletal protein that is involved in cell-shape control through regulation of the length of the long axis.

## Gene Ontology
Function: Gram-negative-bacterium-type cell wall; integral component of plasma membrane; regulation of cell shape; sequence-specific DNA binding